4-sulfocatechol degradation

Source: MetaCyc pathway diagram

Identifier: PWY-6041

Processes:
1. O2 + 4-sulfocatechol => 3-sulfomuconate + 2 H+
   catalysed by: protocatechuate 3,4-dioxygenase type II (protocatechuate 3,4-dioxygenase type II β subunit, protocatechuate 3,4-dioxygenase type II α subunit)
2. H+ + 3-sulfomuconate => 4-sulfomuconolactone
   catalysed by: 3-carboxymuconate lactonizing enzyme type 2
3. H2O + 4-sulfomuconolactone => 2 H+ + 2-maleylacetate + sulfite
   catalysed by: 4-sulfomuconolactone hydrolase
4. 2-maleylacetate + H+ + NAD(P)H => NAD(P)+ + 3-oxoadipate
   catalysed by: maleylacetate reductase 1; LinF; TftE; PnpE; ClcE; TcpD; maleylacetate reductase; PcpE; TcbF; MacA
